Organism: Homo sapiens
Source: UniProt family, family

Members (2):
- NIT1, NIT2

Category: Carbon-nitrogen hydrolase superfamily, NIT1/NIT2